Relations of Homo sapiens MZF1 in PhosphoSitePlus, through Pathway Commons

MZF1 has its phosphorylation controlled by PAK4 [PMID 24719451, 27251275, 30622337].